Reaction: UDP + kanosamine + H(+) = UDP-alpha-D-kanosamine + H2O
Mass and charge balanced.
Compounds:
- UDP (MNXM1102128; chebi:58223), C9H11N2O12P2, charge -3, SMILES O=C1C=CN([C@@H]2O[C@H](COP(=O)([O-])OP(=O)([O-])[O-])[C@@H](O)[C@H]2O)C(=O)N1
- kanosamine (MNXM1370350; chebi:72732), C6H14NO5, charge 1, SMILES [NH3+][C@H]1[C@H](O)[C@@H](CO)OC(O)[C@@H]1O
- H(+) (MNXM1; mnx:PROTON), H, charge 1, SMILES [H+]
- UDP-alpha-D-kanosamine (MNXM5979; chebi:71964), C15H24N3O16P2, charge -1, SMILES [NH3+][C@@H]1[C@@H](O)[C@@H](OP(=O)([O-])OP(=O)([O-])OC[C@H]2O[C@@H](N3C=CC(=O)NC3=O)[C@H](O)[C@@H]2O)O[C@H](CO)[C@H]1O
- H2O (WATER; mnx:WATER), H2O, charge 0, SMILES [H]O[H]

The same reaction in each source database:
- MetaCyc: UDP-alpha-D-kanosamine + H2O => H+ + kanosamine + UDP
- ModelSEED: H2O + UDP-kanosamine = UDP + Kanosamine

Names: RXN-9580.c
EC numbers: 3.1.4.-; 3.1.4.M4
Source identifiers: MetaCyc RXN-9580, ModelSEED rxn25679
MetaNetX MNXR122879
